Relations of Homo sapiens NARS1 in Comparative Toxicogenomics Database, through Pathway Commons
This database curates links between chemicals and genes. Its gene-to-gene pairs are inferred by rule, often only because both genes are linked to the same chemical, so the cited papers may not show a direct effect.

NARS1 has its expression controlled by FGF2 [PMID 37664457].
NARS1 has its state changed by AQP7 [PMID 11972053, 32406909]; AQP9 [PMID 11972053, 19341753, 32406909]; AS3MT [PMID 28537708, 32406909]; CTSL [PMID 23968587, 32406909]; GSTO1 [PMID 16930657, 32406909]; OGA; PNP [PMID 12928150, 19248796, 32406909]; SLCO1B1 [PMID 16479312, 32406909].
NARS1 is affected by 17beta-estradiol [PMID 16514628]; 2-amino-14,16-dimethyloctadecan-3-ol [PMID 32044396]; Bisphenol B [PMID 34186270]; CD437 [PMID 12958071]; FR900359 [PMID 37730182]; L-ascorbic acid [PMID 19197388]; acrolein [PMID 32699268]; acrylamide [PMID 32763439]; afimoxifene [PMID 16514628]; all-trans-retinoic acid [PMID 28053092]; alpha-pinene [PMID 32699268]; arsenite(3-) [PMID 32406909]; beauvericin [PMID 32407736]; benzo[a]pyrene [PMID 27901495]; bisphenol A [PMID 21786754, 25181051, 29275510, 30903817, 34947998]; cadmium dichloride [PMID 18261755]; carbamazepine [PMID 25979313]; chloroacetaldehyde [PMID 25596134]; chloropicrin [PMID 26352163, 28476498]; cidofovir anhydrous [PMID 25596134]; cisplatin [PMID 25596134]; clodronic acid [PMID 25596134]; cobalt dichloride [PMID 19320972]; copper(II) sulfate [PMID 19264136, 19549813]; cyclosporin A [PMID 20106945, 25596134].
NARS1 is affected by dicrotophos [PMID 28302478]; dioxygen [PMID 25596134]; doxorubicin [PMID 29803840]; enniatin [PMID 32407736]; enzyme inhibitor [PMID 23301498]; fulvestrant [PMID 16514628]; hydrogen peroxide [PMID 20044591, 21179406]; ivermectin [PMID 32959892]; nickel atom [PMID 23195993]; ozone [PMID 32699268]; perfluorooctane-1-sulfonic acid [PMID 36864359]; phenobarbital [PMID 35881160]; raloxifene hydrochloride [PMID 16514628]; ribonucleotide; sunitinib [PMID 31533062]; thapsigargin [PMID 22378314]; tunicamycin [PMID 22378314]; uranium atom [PMID 15672453]; volatile organic compound [PMID 32699268]; zoledronic acid [PMID 25596134].
NARS1 is in a complex with G3BP1.